Pathway figure: Developments in the Dehydrogenative Electrochemical Synthesis of 3,3′,5,5′‐Tetramethyl‐2,2′‐biphenol
Paper: Developments in the Dehydrogenative Electrochemical Synthesis of 3,3′,5,5′‐Tetramethyl‐2,2′‐biphenol. Barbara Gleede, et al. Chemistry. 2021 Jun 4;27(32):8252-8263. PMC8248109, SF7

Caption: Postulated pathway for the electrochemical formation of polycyclic byproducts.[, , ]
